Organism: Pseudomonas aeruginosa (strain ATCC 15692 / DSM 22644 / CIP 104116 / JCM 14847 / LMG 12228 / 1C / PRS 101 / PAO1)

Member: Methylmalonate-semialdehyde dehydrogenase [acylating], gene mmsA (PA3570), UniProt P28810, EC 1.2.1.27
  2-methyl-3-oxopropanoate + NAD(+) + CoA + H2O => propanoyl-CoA + hydrogencarbonate + NADH + H(+) [RHEA:20804] PMID:1339433, PMID:4314598
  Function: Catalyzes the NAD(+)- and CoA-dependent oxidative decarboxylation of methylmalonate semialdehyde (2-methyl-3-oxopropanoate) to propionyl-CoA (propanoyl-CoA). Involved in the distal pathway of valine catabolism.
  Evidence for the pathway: experimental (PMID:1339433)
Member: 3-hydroxyisobutyrate dehydrogenase, gene mmsB (PA3569), UniProt P28811, EC 1.1.1.31
  3-hydroxy-2-methylpropanoate + NAD(+) = 2-methyl-3-oxopropanoate + NADH + H(+) [RHEA:17681] PMID:1339433
  Evidence for the pathway: experimental (PMID:1339433)

Pathway: L-valine degradation (amino-acid degradation) in Pseudomonas aeruginosa (strain ATCC 15692 / DSM 22644 / CIP 104116 / JCM 14847 / LMG 12228 / 1C / PRS 101 / PAO1).
